Pathway: AMP biosynthesis via salvage pathway
Organism: Acinetobacter baumannii (strain AB0057)

Class: Purine metabolism

Sub-pathway: AMP from ADP
Step 1 of 1: Adenylate kinase, gene adk (AB57_1103), UniProt B7I8U4, EC 2.7.4.3
  AMP + ATP = 2 ADP [RHEA:12973]
  Location: Cytoplasm
  Function: Catalyzes the reversible transfer of the terminal phosphate group between ATP and AMP. Plays an important role in cellular energy homeostasis and in adenine nucleotide metabolism.
  Evidence for the pathway: by sequence model
